Organism: Plasmodium falciparum (isolate FCR-3 / Gambia)

Sub-pathway: IMP from hypoxanthine
Step 1 of 1: Hypoxanthine-guanine-xanthine phosphoribosyltransferase, gene LACZ, UniProt P20035, EC 2.4.2.22, 2.4.2.8
  hypoxanthine + 5-phospho-alpha-D-ribose 1-diphosphate => IMP + diphosphate [RHEA:17973]
  guanine + 5-phospho-alpha-D-ribose 1-diphosphate => GMP + diphosphate [RHEA:25424]
  xanthine + 5-phospho-alpha-D-ribose 1-diphosphate => XMP + diphosphate [RHEA:10800]
  Cofactors: Mg(2+)
  Location: Cytoplasm
  Function: Catalyzes the transfer of a ribosyl phosphate group from 5-phosphoribose 1-diphosphate to the N(9) of hypoxanthine, guanine or xanthine, leading to IMP, GMP and XMP, respectively. Plays a central role in the generation of purine nucleotides through the purine salvage pathway.

Pathway: IMP biosynthesis via salvage pathway (purine metabolism) in Plasmodium falciparum (isolate FCR-3 / Gambia).
